# DCC loss
KEGG variant 1630v1, Homo sapiens
Type: 
Gene: DCC  DCC netrin 1 receptor

Variations
Allelic loss on 18q21.3

Networks
Apoptosis (cancer) (nt06231)
Colorectal cancer (nt06260)

Diseases
Colorectal cancer (H00020)

References
Houlston RS. What we could do now: molecular pathology of colorectal cancer. Mol Pathol 54:206-14 (2001) doi:10.1136/mp.54.4.206
Ko SY et al. Netrin-1 in the developing enteric nervous system and colorectal cancer. Trends Mol Med 18:544-54 (2012) doi:10.1016/j.molmed.2012.07.001
Mehlen P and Llambi F. Role of netrin-1 and netrin-1 dependence receptors in colorectal cancers. Br J Cancer 93:1-6 (2005) doi:10.1038/sj.bjc.6602656
Arakawa H. Netrin-1 and its receptors in tumorigenesis. Nat Rev Cancer 4:978-87 (2004) doi:10.1038/nrc1504
